UMP biosynthesis via salvage pathway in Yersinia pseudotuberculosis serotype O:3 (strain YPIII)

Class: Pyrimidine metabolism

Sub-pathway: UMP from uracil
Step 1 of 1: Uracil phosphoribosyltransferase, gene upp (YPK_1352), UniProt B1JSF5, EC 2.4.2.9
  UMP + diphosphate = 5-phospho-alpha-D-ribose 1-diphosphate + uracil [RHEA:13017]
  Cofactors: Mg(2+)
  Regulation: Allosterically activated by GTP.
  Function: Catalyzes the conversion of uracil and 5-phospho-alpha-D-ribose 1-diphosphate (PRPP) to UMP and diphosphate.
  Evidence for the pathway: by sequence model

Sub-pathway: UMP from uridine
Step 1 of 1: Uridine kinase, gene udk (YPK_2552), UniProt B1JPY6, EC 2.7.1.48
  uridine + ATP = UMP + ADP + H(+) [RHEA:16825]
  cytidine + ATP = CMP + ADP + H(+) [RHEA:24674]
  Location: Cytoplasm
  Evidence for the pathway: by sequence model
